Organism: Homo sapiens

Regulation collected from pathway and interaction resources:
- CDK7 (Cyclin-dependent kinase 7) acts on [this gene product] [HINT, HPRD, NetPath, PhosphoPoint, Wang; PMID 26340423, 29568061, 31110295, 32707033, 32855301, 33476598, 33707221, 33795473, 33902107, 33958484, 33961781, 35271311, 36201575, 37148879, 38405971, 38480681, 8521818, 9334327, 8521393, 9130708, 10734072]
- BIRC6+RPS27A complex activates [this gene product] [SIGNOR; PMID 34199813]
- BIRC6+UBA52 complex activates [this gene product] [SIGNOR; PMID 34199813]
- BIRC6+UBB complex activates [this gene product] [SIGNOR; PMID 34199813]
- BIRC6+UBC complex activates [this gene product] [SIGNOR; PMID 34199813]
- RPS27A+UBE2A complex activates [this gene product] [SIGNOR; PMID 34199813]
- RPS27A+UBE2B complex activates [this gene product] [SIGNOR; PMID 34199813]
- RPS27A+UBE2C complex activates [this gene product] [SIGNOR; PMID 34199813]
- RPS27A+UBE2D1 complex activates [this gene product] [SIGNOR; PMID 34199813]
- RPS27A+UBE2D2 complex activates [this gene product] [SIGNOR; PMID 34199813]
- RPS27A+UBE2D3 complex activates [this gene product] [SIGNOR; PMID 34199813]
- RPS27A+UBE2D4 complex activates [this gene product] [SIGNOR; PMID 34199813]
- RPS27A+UBE2E1 complex activates [this gene product] [SIGNOR; PMID 34199813]
- RPS27A+UBE2E2 complex activates [this gene product] [SIGNOR; PMID 34199813]
- RPS27A+UBE2E3 complex activates [this gene product] [SIGNOR; PMID 34199813]
- RPS27A+UBE2G1 complex activates [this gene product] [SIGNOR; PMID 34199813]
- RPS27A+UBE2G2 complex activates [this gene product] [SIGNOR; PMID 34199813]
- RPS27A+UBE2H complex activates [this gene product] [SIGNOR; PMID 34199813]
- RPS27A+UBE2I complex activates [this gene product] [SIGNOR; PMID 34199813]
- RPS27A+UBE2J1 complex activates [this gene product] [SIGNOR; PMID 34199813]
- RPS27A+UBE2J2 complex activates [this gene product] [SIGNOR; PMID 34199813]
- RPS27A+UBE2K complex activates [this gene product] [SIGNOR; PMID 34199813]
- RPS27A+UBE2L3 complex activates [this gene product] [SIGNOR; PMID 34199813]
- RPS27A+UBE2L5 complex activates [this gene product] [SIGNOR; PMID 34199813]
- RPS27A+UBE2L6 complex activates [this gene product] [SIGNOR; PMID 34199813]
- RPS27A+UBE2M complex activates [this gene product] [SIGNOR; PMID 34199813]
- RPS27A+UBE2N complex activates [this gene product] [SIGNOR; PMID 34199813]
- RPS27A+UBE2NL complex activates [this gene product] [SIGNOR; PMID 34199813]
- RPS27A+UBE2Q1 complex activates [this gene product] [SIGNOR; PMID 34199813]
- RPS27A+UBE2Q2 complex activates [this gene product] [SIGNOR; PMID 34199813]
- RPS27A+UBE2R2 complex activates [this gene product] [SIGNOR; PMID 34199813]
- RPS27A+UBE2S complex activates [this gene product] [SIGNOR; PMID 34199813]
- RPS27A+UBE2T complex activates [this gene product] [SIGNOR; PMID 34199813]
- RPS27A+UBE2U complex activates [this gene product] [SIGNOR; PMID 34199813]
- RPS27A+UBE2V1 complex activates [this gene product] [SIGNOR; PMID 34199813]
- RPS27A+UBE2V2 complex activates [this gene product] [SIGNOR; PMID 34199813]
- RPS27A+UBE2W complex activates [this gene product] [SIGNOR; PMID 34199813]
- RPS27A+UBE2Z complex activates [this gene product] [SIGNOR; PMID 34199813]
- UBA52+UBE2A complex activates [this gene product] [SIGNOR; PMID 34199813]
- UBA52+UBE2B complex activates [this gene product] [SIGNOR; PMID 34199813]
- UBA52+UBE2C complex activates [this gene product] [SIGNOR; PMID 34199813]
- UBA52+UBE2D1 complex activates [this gene product] [SIGNOR; PMID 34199813]
- UBA52+UBE2D2 complex activates [this gene product] [SIGNOR; PMID 34199813]
- UBA52+UBE2D3 complex activates [this gene product] [SIGNOR; PMID 34199813]
- UBA52+UBE2D4 complex activates [this gene product] [SIGNOR; PMID 34199813]
- UBA52+UBE2E1 complex activates [this gene product] [SIGNOR; PMID 34199813]
- UBA52+UBE2E2 complex activates [this gene product] [SIGNOR; PMID 34199813]
- UBA52+UBE2E3 complex activates [this gene product] [SIGNOR; PMID 34199813]
- UBA52+UBE2G1 complex activates [this gene product] [SIGNOR; PMID 34199813]
- UBA52+UBE2G2 complex activates [this gene product] [SIGNOR; PMID 34199813]
- UBA52+UBE2H complex activates [this gene product] [SIGNOR; PMID 34199813]
- UBA52+UBE2I complex activates [this gene product] [SIGNOR; PMID 34199813]
- UBA52+UBE2J1 complex activates [this gene product] [SIGNOR; PMID 34199813]
- UBA52+UBE2J2 complex activates [this gene product] [SIGNOR; PMID 34199813]
- UBA52+UBE2K complex activates [this gene product] [SIGNOR; PMID 34199813]
- UBA52+UBE2L3 complex activates [this gene product] [SIGNOR; PMID 34199813]
- UBA52+UBE2L5 complex activates [this gene product] [SIGNOR; PMID 34199813]
- UBA52+UBE2L6 complex activates [this gene product] [SIGNOR; PMID 34199813]
- UBA52+UBE2M complex activates [this gene product] [SIGNOR; PMID 34199813]
- UBA52+UBE2N complex activates [this gene product] [SIGNOR; PMID 34199813]
- UBA52+UBE2NL complex activates [this gene product] [SIGNOR; PMID 34199813]
- UBA52+UBE2Q1 complex activates [this gene product] [SIGNOR; PMID 34199813]
- UBA52+UBE2Q2 complex activates [this gene product] [SIGNOR; PMID 34199813]
- UBA52+UBE2R2 complex activates [this gene product] [SIGNOR; PMID 34199813]
- UBA52+UBE2S complex activates [this gene product] [SIGNOR; PMID 34199813]
- UBA52+UBE2T complex activates [this gene product] [SIGNOR; PMID 34199813]
- UBA52+UBE2U complex activates [this gene product] [SIGNOR; PMID 34199813]
- UBA52+UBE2V1 complex activates [this gene product] [SIGNOR; PMID 34199813]
- UBA52+UBE2V2 complex activates [this gene product] [SIGNOR; PMID 34199813]
- UBA52+UBE2W complex activates [this gene product] [SIGNOR; PMID 34199813]
- UBA52+UBE2Z complex activates [this gene product] [SIGNOR; PMID 34199813]
- UBB+UBE2A complex activates [this gene product] [SIGNOR; PMID 34199813]
- UBB+UBE2B complex activates [this gene product] [SIGNOR; PMID 34199813]
- UBB+UBE2C complex activates [this gene product] [SIGNOR; PMID 34199813]
- UBB+UBE2D1 complex activates [this gene product] [SIGNOR; PMID 34199813]
- UBB+UBE2D2 complex activates [this gene product] [SIGNOR; PMID 34199813]
- UBB+UBE2D3 complex activates [this gene product] [SIGNOR; PMID 34199813]
- UBB+UBE2D4 complex activates [this gene product] [SIGNOR; PMID 34199813]
- UBB+UBE2E1 complex activates [this gene product] [SIGNOR; PMID 34199813]
- UBB+UBE2E2 complex activates [this gene product] [SIGNOR; PMID 34199813]
- UBB+UBE2E3 complex activates [this gene product] [SIGNOR; PMID 34199813]
- UBB+UBE2G1 complex activates [this gene product] [SIGNOR; PMID 34199813]
- UBB+UBE2G2 complex activates [this gene product] [SIGNOR; PMID 34199813]
- UBB+UBE2H complex activates [this gene product] [SIGNOR; PMID 34199813]
- UBB+UBE2I complex activates [this gene product] [SIGNOR; PMID 34199813]
- UBB+UBE2J1 complex activates [this gene product] [SIGNOR; PMID 34199813]
- UBB+UBE2J2 complex activates [this gene product] [SIGNOR; PMID 34199813]
- UBB+UBE2K complex activates [this gene product] [SIGNOR; PMID 34199813]
- UBB+UBE2L3 complex activates [this gene product] [SIGNOR; PMID 34199813]
- UBB+UBE2L5 complex activates [this gene product] [SIGNOR; PMID 34199813]
- UBB+UBE2L6 complex activates [this gene product] [SIGNOR; PMID 34199813]
- UBB+UBE2M complex activates [this gene product] [SIGNOR; PMID 34199813]
- UBB+UBE2N complex activates [this gene product] [SIGNOR; PMID 34199813]
- UBB+UBE2NL complex activates [this gene product] [SIGNOR; PMID 34199813]
- UBB+UBE2Q1 complex activates [this gene product] [SIGNOR; PMID 34199813]
- UBB+UBE2Q2 complex activates [this gene product] [SIGNOR; PMID 34199813]
- UBB+UBE2R2 complex activates [this gene product] [SIGNOR; PMID 34199813]
- UBB+UBE2S complex activates [this gene product] [SIGNOR; PMID 34199813]
- UBB+UBE2T complex activates [this gene product] [SIGNOR; PMID 34199813]
- UBB+UBE2U complex activates [this gene product] [SIGNOR; PMID 34199813]
- UBB+UBE2V1 complex activates [this gene product] [SIGNOR; PMID 34199813]
- UBB+UBE2V2 complex activates [this gene product] [SIGNOR; PMID 34199813]
- UBB+UBE2W complex activates [this gene product] [SIGNOR; PMID 34199813]
- UBB+UBE2Z complex activates [this gene product] [SIGNOR; PMID 34199813]
- UBC+UBE2A complex activates [this gene product] [SIGNOR; PMID 34199813]
- UBC+UBE2B complex activates [this gene product] [SIGNOR; PMID 34199813]
- UBC+UBE2C complex activates [this gene product] [SIGNOR; PMID 34199813]
- UBC+UBE2D1 complex activates [this gene product] [SIGNOR; PMID 34199813]
- UBC+UBE2D2 complex activates [this gene product] [SIGNOR; PMID 34199813]
- UBC+UBE2D3 complex activates [this gene product] [SIGNOR; PMID 34199813]
- UBC+UBE2D4 complex activates [this gene product] [SIGNOR; PMID 34199813]
- UBC+UBE2E1 complex activates [this gene product] [SIGNOR; PMID 34199813]
- UBC+UBE2E2 complex activates [this gene product] [SIGNOR; PMID 34199813]
- UBC+UBE2E3 complex activates [this gene product] [SIGNOR; PMID 34199813]
- UBC+UBE2G1 complex activates [this gene product] [SIGNOR; PMID 34199813]
- UBC+UBE2G2 complex activates [this gene product] [SIGNOR; PMID 34199813]
- UBC+UBE2H complex activates [this gene product] [SIGNOR; PMID 34199813]
- UBC+UBE2I complex activates [this gene product] [SIGNOR; PMID 34199813]
- UBC+UBE2J1 complex activates [this gene product] [SIGNOR; PMID 34199813]
- UBC+UBE2J2 complex activates [this gene product] [SIGNOR; PMID 34199813]
- UBC+UBE2K complex activates [this gene product] [SIGNOR; PMID 34199813]
- UBC+UBE2L3 complex activates [this gene product] [SIGNOR; PMID 34199813]
- UBC+UBE2L5 complex activates [this gene product] [SIGNOR; PMID 34199813]
- UBC+UBE2L6 complex activates [this gene product] [SIGNOR; PMID 34199813]
- UBC+UBE2M complex activates [this gene product] [SIGNOR; PMID 34199813]
- UBC+UBE2N complex activates [this gene product] [SIGNOR; PMID 34199813]
- UBC+UBE2NL complex activates [this gene product] [SIGNOR; PMID 34199813]
- UBC+UBE2Q1 complex activates [this gene product] [SIGNOR; PMID 34199813]
- UBC+UBE2Q2 complex activates [this gene product] [SIGNOR; PMID 34199813]
- UBC+UBE2R2 complex activates [this gene product] [SIGNOR; PMID 34199813]
- UBC+UBE2S complex activates [this gene product] [SIGNOR; PMID 34199813]
- UBC+UBE2T complex activates [this gene product] [SIGNOR; PMID 34199813]
- UBC+UBE2U complex activates [this gene product] [SIGNOR; PMID 34199813]
- UBC+UBE2V1 complex activates [this gene product] [SIGNOR; PMID 34199813]
- UBC+UBE2V2 complex activates [this gene product] [SIGNOR; PMID 34199813]
- UBC+UBE2W complex activates [this gene product] [SIGNOR; PMID 34199813]
- UBC+UBE2Z complex activates [this gene product] [SIGNOR; PMID 34199813]
- Signalling regulators without a cited paper, each inhibits [this gene product]: ALDH1A1 [Wang]
- Signalling regulators without a cited paper, each acts on [this gene product]: TRIM24 [PhosphoPoint]
- AR (Androgen receptor) regulates transcription of [this gene product] [HTRIdb; PMID 20610535]
- MTA1 (Metastasis-associated protein MTA1) induces transcription of [this gene product] [TRRUST; PMID 12527756]
- YBX1 (Y-box-binding protein 1) represses transcription of [this gene product] [TRRUST, DoRothEA confidence D; PMID 20596676]
- Binding partners, no direction known: AR [CancerCellMap, NetPath; PMID 10734072]; BRCA1 [HPRD, Lit-BM-17; PMID 15282296, 22493164]; CCNH [HINT, IntAct, Lit-BM-17, NetPath, SPIKE, Wang; PMID 15328539, 17353931, 31110295, 32855301, 33476598, 33707221, 33795473, 33902107, 33958484, 33961781, 36201575, 37148879, 38405971, 38480681, 8521818, 12527756, 16782892, 26186194, 26340423, 10734072, 17145710]; COPS6 [HPRD, SPIKE; PMID 16169070]; EEF1A1 [HPRD, SPIKE; PMID 16169070]; ERCC2 [HINT, NetPath, SPIKE; PMID 26340423, 30860024, 31110295, 32245994, 33707221, 33795473, 33902107, 33958484, 33961781, 36201575, 37148879, 38127763, 10734072, 11445587]; ERCC3 [HINT, HPRD, NetPath, SPIKE; PMID 26340423, 30860024, 31110295, 33707221, 33958484, 33961781, 36201575, 37148879, 9118947, 10734072, 16189514]; GTF2E2 [HINT, HPRD; PMID 33707221, 33795473, 33902107, 36201575, 37148879, 38127763, 11113176]; GTF2H1 [HINT, NetPath, Wang; PMID 26340423, 33961781, 10734072]; GTF2H2 [HINT, NetPath; PMID 26340423, 33961781, 10734072]; GTF2H3 [NetPath, Wang; PMID 10734072]; GTF2H4 [NetPath, Wang; PMID 10734072]; HPS6 [HPRD, SPIKE; PMID 16169070]; LRIF1 [HPRD, SPIKE; PMID 16169070]; MCM7 [HPRD, Lit-BM-17, SPIKE; PMID 11056214, 16189514]; MTA1 [HPRD, Lit-BM-17, SPIKE; PMID 12527756, 16189514]; POU2F1 [HPRD, Lit-BM-17, SPIKE; PMID 9368058, 16189514]; POU2F2 [HPRD, SPIKE; PMID 9368058, 16189514]; RB1 [HPRD, SPIKE; PMID 11113200, 16189514]

Intercellular roles and location: intracellular
NetPath pathways: Androgen receptor (AR); B cell receptor (BCR)

Target: MNAT1
Identifier: P51948
Protein name: CDK-activating kinase assembly factor MAT1